EC 2.6.1.108: (5-formylfuran-3-yl)methyl phosphate transaminase

Reaction catalysed:
- 4-(hydroxymethyl)-2-furancarboxaldehyde phosphate + L-alanine = [5-(aminomethyl)-3-furyl]methyl phosphate + pyruvate
Other names: [5-(hydroxymethyl)furan-3-yl]methyl phosphate transaminase
Comments:
- The enzyme, characterized from the archaebacterium Methanocaldococcus jannaschii, participates in the biosynthesis of the cofactor methanofuran.
Class: Transferases (EC 2.-.-.-) > Transferring nitrogenous groups (EC 2.6.-.-) > Transaminases (EC 2.6.1.-)
Rhea reactions: 4-(hydroxymethyl)-2-furancarboxaldehyde phosphate + L-alanine = [5-(aminomethyl)-3-furyl]methyl phosphate + pyruvate (RHEA:43564)
Cofactors recorded on its proteins: pyridoxal 5'-phosphate (1)
Pathways recorded on its proteins:
- Cofactor biosynthesis; methanofuran biosynthesis (1)

Swiss-Prot proteins (1 in 1 organisms):
- Methanocaldococcus jannaschii (strain ATCC 43067 / DSM 2661 / JAL-1 / JCM 10045 / NBRC 100440) (Methanococcus jannaschii): mfnC (Q58097)
